A compound

## Properties
Formula: C15H32N4O5
Exact mass: 348.2373
Mol weight: 348.4384

The compound described above: Fortimicin KR
KEGG compound C17977

## Cross-references
PubChem: 96024197
ChEBI: 81428
NIKKAJI: J247.926E
